Hypoxia-inducible factor (HIF)-2 regulates erythropoietin (EPO)
Hypoxic regulation of erythropoiesis and iron metabolism. Volker H. Haase. Am J Physiol Renal Physiol. 2010 Jul;299(1):F1-F13. PMC2904169, F1

Hypoxia-inducible factor (HIF)-2 regulates erythropoietin (EPO). Shown is an overview of EPO gene regulation by the von Hippel-Lindau (VHL)/HIF/prolyl-4-hydroxylase domain (PHD) oxygen-sensing pathway. Proteasomal degradation of HIF-2α by the VHL tumor suppressor (pVHL)-E3-ubiquitin ligase complex (shown are key components of this complex) requires hydroxylation by oxygen- and iron-dependent PHDs. Binding to hydroxylated HIF-α occurs at the β-domain of pVHL, which spans amino acid residues 64–154. The C-terminal α-domain links the substrate recognition component pVHL to the E3 ubiquitin ligase via elongin C. In the absence of molecular oxygen, HIF-2α is not degraded and translocates to the nucleus where it forms a heterodimer with HIF-β, also known as the aryl hydrocarbon receptor nuclear translocator (ARNT). HIF-2α/β heterodimers bind to the HIF consensus binding site 5′-RCGTG-3′ and increase EPO transcription in the presence of transcriptional coactivators, such as CREB-binding protein (CBP) and p300. Hypoxic induction of EPO in the liver is mediated by the liver-inducibility element located in the 3′-end of the EPO gene and in renal interstitial fibroblast-like cells by the 5′-kidney-inducibility element, which is located 6–14 kb upstream of its transcription start site. Nitric oxide, reactive oxygen species, Krebs cycle metabolites succinate and fumarate, cobalt chloride (CoCl2), and iron chelators such as desferrioxamine inhibit HIF PHDs in the presence of oxygen, resulting in increased EPO transcription. EPO mRNA is encoded by 5 exons depicted by boxes. Coding sequences are shown in red. Nontranslated regions are shown in blue, and numbers indicate distance from the transcription start site in kb (not drawn to scale). Also shown are binding sites for hepatocyte nuclear factor (HNF)-4 in the 3′-liver-inducibility region. Fe2+, ferrous iron; NO, nitric oxide; ROS, reactive oxygen species; ub, ubiquitin.

Candidate Homo sapiens genes, from OCR of the figure and alias matching: EPO, GATA2, IH
